ARL8B
Organism: Homo sapiens
Identifier: Q9NVJ2
Protein name: ADP-ribosylation factor-like protein 8B

Regulation collected from pathway and interaction resources:
1. TGFBR1 (TGF-beta receptor type-1) acts on ARL8B [HPRD, PhosphoPoint; PMID 15761153]
2. AR (Androgen receptor) regulates transcription of ARL8B [HTRIdb; PMID 20610535]
3. FOXP3 (Forkhead box protein P3) regulates transcription of ARL8B [HTRIdb; PMID 20554955]
4. Binding partners, no direction known: ATP5MF [HPRD, SPIKE; PMID 16169070]; DLEU1 [HPRD, SPIKE; PMID 16169070]; PLEKHM1 [HINT, IntAct; PMID 28325809, 37775038]

Intercellular roles and location: intracellular, peripheral